Relations of Homo sapiens NGF in Comparative Toxicogenomics Database, through Pathway Commons
This database curates links between chemicals and genes. Its gene-to-gene pairs are inferred by rule, often only because both genes are linked to the same chemical, so the cited papers may not show a direct effect.

NGF changes the state of AKT1 [PMID 29407470]; CASP3 [PMID 11830582, 24244623]; CDKN1A [PMID 24244623]; NTRK1 [PMID 15843506]; PTK2 [PMID 24244623, 29407470]; SP1 [PMID 24244623].
NGF controls expression of BAD [PMID 24244623]; BCL2 [PMID 24244623]; CCND1 [PMID 24244623]; CDKN1A [PMID 24244623]; ENO2 [PMID 29698629]; MAP2 [PMID 29698629]; NEFL [PMID 29698629]; NEFM [PMID 29698629, 34193770]; NGFR [PMID 24244623, 29407470]; NNAT [PMID 34193770]; NTRK1 [PMID 24244623, 29407470]; TP53 [PMID 24244623].
NGF has its expression controlled by NFE2L2 [PMID 23954465]; NNAT [PMID 34193770]; TGFB1 [PMID 30165855].
NGF has its state changed by IL1B.
NGF is affected by 17beta-estradiol [PMID 30165855]; 2,2',4,4'-Tetrabromodiphenyl ether [PMID 31173147]; 2-(2-amino-3-methoxyphenyl)chromen-4-one [PMID 12834810]; 3,3',4,4',5-pentachlorobiphenyl [PMID 35618242]; 5-chloro-7-iodoquinolin-8-ol [PMID 25758465]; 8-Br-cAMP [PMID 22079614]; CGP 52608 [PMID 28238834]; Calcimycin [PMID 24244623]; Copper [PMID 20971185, 30911355]; Delta(9)-tetrahydrocannabinol [PMID 12834810]; Glucose [PMID 23954465]; LY294002 [PMID 12834810]; Lactic Acid [PMID 30851411]; Mercury [PMID 7781173, 16823088]; Methanandamide [PMID 12834810]; N(alpha)-methyl-L-tryptophan [PMID 31054353]; N-methyl-4-phenylpyridinium [PMID 25234470]; Nicotine [PMID 30076938, 33082140]; S-(1,2-dichlorovinyl)-L-cysteine [PMID 35811015]; U0126 [PMID 19954754]; aflatoxin B1 [PMID 27153756]; anthra[1,9-cd]pyrazol-6(2H)-one [PMID 19954754]; aristolochic acid A [PMID 33212167]; benzo[a]pyrene [PMID 27901495]; benzo[a]pyrene diol epoxide I [PMID 20382639].
NGF is affected by berberine [PMID 23954465]; bis(2-chloroethyl) sulfide [PMID 16173061]; bis(2-ethylhexyl) phthalate [PMID 31163220]; calcitriol [PMID 16002434]; cannabidiol [PMID 36519830]; chelator [PMID 30911355]; cisplatin [PMID 27392435]; cocaine [PMID 17715210]; cyclosporin A [PMID 24244623]; dexamethasone [PMID 19853017]; dioxygen [PMID 19954754]; doxorubicin [PMID 29803840]; edaravone [PMID 19954754]; ethylparaben [PMID 37690743]; heroin [PMID 17715210]; indometacin [PMID 16984733]; lidocaine [PMID 34193770]; lipopolysaccharide [PMID 12057914, 35811015]; manganese(II) chloride [PMID 27913844]; mangiferin [PMID 20303935]; methotrexate [PMID 17400583]; mithramycin [PMID 24244623]; paracetamol [PMID 23472850, 26690555]; phorbol 13-acetate 12-myristate [PMID 24244623]; temozolomide [PMID 31758290].
NGF is affected by trichostatin A [PMID 25758465]; triclosan [PMID 30510588].
NGF is in a complex with RORA.